Protein: NACA (nascent polypeptide associated complex subunit alpha)
Species: Homo sapiens
Database: PhosphoSitePlus regulatory sites
Protein type: Motility/polarity/chemotaxis; Transcription, coactivator/corepressor
UniProt: Q13765

Modified sites with a known effect (5):
- T89 phosphorylation: KLGLRQVtGVTRVTI | domain NAC | function: intracellular localization; activity, inhibited | process: cell differentiation, inhibited; transcription, inhibited | PMID 30948508
- S151 phosphorylation: KVQGEAVsNIQENTQ | function: intracellular localization; activity, inhibited | process: cell differentiation, inhibited; transcription, inhibited | PMID 30948508
- T174 phosphorylation: EEEEVDEtGVEVKDI | domain HYPK_UBA | function: intracellular localization; activity, inhibited | process: cell differentiation, inhibited; transcription, inhibited | PMID 30948508
- S1906 phosphorylation: PELEEQDsTQATTQQ | function: activity, induced; intracellular localization | process: transcription, induced | PMID 15299025
- T2022 phosphorylation: NIQENTQtPTVQEES | function: protein stabilization; intracellular localization | process: transcription, altered | PMID 15005626
